Biosynthesis of aryl polyenes in Xenorhabdus doucetiae

Organism: Xenorhabdus doucetiae (NCBI taxon 351671)
Biosynthetic class: other
Locus: NZ_FO704550.1, positions 3655966-3671216
Annotation: completeness unknown, quality questionable.

Compounds
aryl polyenes

Genes, in cluster order
XDD1_RS15980 (WP_045972701.1; 129 aa, + strand): hypothetical protein
XDD1_RS15985 (WP_045972703.1; 357 aa, + strand): class I SAM-dependent methyltransferase. predicted role: biosynthetic, additional; EC 2.1.-.-
XDD1_RS15990 (WP_045972706.1; 239 aa, + strand): beta-ketoacyl synthase chain length factor
XDD1_RS15995 (WP_045972707.1; 263 aa, + strand): 1-acyl-sn-glycerol-3-phosphate acyltransferase. predicted role: biosynthetic, additional
XDD1_RS16000 (WP_045972709.1; 85 aa, + strand): phosphopantetheine-binding protein. predicted role: biosynthetic, additional; domain order PP-binding
XDD1_RS16005 (WP_045972712.1; 83 aa, + strand): acyl carrier protein. predicted role: biosynthetic, additional; domain order PP-binding
XDD1_RS16010 (WP_045972714.1; 187 aa, + strand): hypothetical protein
XDD1_RS16015 (WP_052705732.1; 461 aa, + strand): AMP-binding protein. predicted role: biosynthetic, additional; amp-binding domain accepting 4-hydroxybenzoic acid, 3-hydroxybenzoic acid, 3-fluoro-4-hydroxybenzoic acid, 4-fluoro-3-hydroxybenzoic acid (Structure-based inference; ATP-PPi exchange assay; Feeding study); domain order AMP-binding
XDD1_RS16020 (WP_045972718.1; 119 aa, + strand): hydroxymyristoyl-ACP dehydratase
XDD1_RS16025 (WP_045972720.1; 571 aa, + strand): glycosyltransferase family 2 protein. predicted role: biosynthetic, additional; domains Glycos_transf_2
XDD1_RS16030 (WP_045972722.1; 140 aa, + strand): thioesterase family protein. EC 3.1.2.-
XDD1_RS16035 (WP_045973732.1; 200 aa, + strand): outer membrane lipoprotein carrier protein LolA
XDD1_RS16040 (WP_045972724.1; 774 aa, + strand): MMPL family transporter
XDD1_RS16045 (WP_045972727.1; 187 aa, + strand): DUF3261 domain-containing protein
XDD1_RS16050 (WP_045972729.1; 391 aa, + strand): beta-ketoacyl-[acyl-carrier-protein] synthase family protein. predicted role: biosynthetic; domain order PKS_KS(Iterative-KS)
XDD1_RS16055 (WP_148886113.1; 165 aa, + strand): hotdog family protein
XDD1_RS16060 (WP_045972731.1; 243 aa, + strand): 3-ketoacyl-ACP reductase FabG2. predicted role: biosynthetic, additional; domain order PKS_KR
XDD1_RS16065 (WP_045972733.1; 419 aa, + strand): beta-ketoacyl-ACP synthase. predicted role: biosynthetic; domain order PKS_KS(Iterative-KS); EC 2.3.1.179

References: PMID 30908039